Organism: Salmonella enteritidis PT4 (strain P125109)

Regulator: Arginine repressor, gene argR (SEN3193), UniProt B5R1A3
  Location: Cytoplasm
  Function: Regulates arginine biosynthesis genes.

Sub-pathway: L-ornithine from N(2)-acetyl-L-ornithine (linear)
Step 1 of 1: Acetylornithine deacetylase, gene argE (SEN3915), UniProt B5QXQ2, EC 3.5.1.16
  N(2)-acetyl-L-ornithine + H2O = L-ornithine + acetate [RHEA:15941]
  Cofactors: Zn(2+), Co(2+), glutathione
  Location: Cytoplasm
  Function: Catalyzes the hydrolysis of the amide bond of N(2)-acetylated L-amino acids. Cleaves the acetyl group from N-acetyl-L-ornithine to form L-ornithine, an intermediate in L-arginine biosynthesis pathway, and a branchpoint in the synthesis of polyamines.
  Evidence for the pathway: by sequence model

Sub-pathway: L-arginine from L-ornithine and carbamoyl phosphate
Step 2 of 3: Argininosuccinate synthase, gene argG (SEN3124), UniProt B5QZW1, EC 6.3.4.5
  L-citrulline + L-aspartate + ATP = 2-(N(omega)-L-arginino)succinate + AMP + diphosphate + H(+) [RHEA:10932]
  Location: Cytoplasm
  Evidence for the pathway: by sequence model
Step 3 of 3: Argininosuccinate lyase, gene argH (SEN3918), UniProt B5QXQ5, EC 4.3.2.1
  2-(N(omega)-L-arginino)succinate = fumarate + L-arginine [RHEA:24020]
  Location: Cytoplasm
  Evidence for the pathway: by sequence model

Sub-pathway: N(2)-acetyl-L-ornithine from L-glutamate
Step 2 of 4: Acetylglutamate kinase, gene argB (SEN3917), UniProt B5QXQ4, EC 2.7.2.8
  N-acetyl-L-glutamate + ATP = N-acetyl-L-glutamyl 5-phosphate + ADP [RHEA:14629]
  Location: Cytoplasm
  Function: Catalyzes the ATP-dependent phosphorylation of N-acetyl-L-glutamate.
  Evidence for the pathway: by sequence model

Pathway: L-arginine biosynthesis (amino-acid biosynthesis) in Salmonella enteritidis PT4 (strain P125109).
